Urea cycle and metabolism of amino groups
Homo sapiens pathway, WikiPathways WP497
Classified as: urea cycle pathway

The urea cycle (also known as the ornithine cycle) is a cycle of biochemical reactions that produces urea ((NH2)2CO) from ammonia (NH₃). This cycle occurs in ureotelic organisms. The urea cycle converts highly toxic ammonia to urea for excretion. This cycle was the first metabolic cycle to be discovered (Hans Krebs and Kurt Henseleit, 1932), five years before the discovery of the TCA cycle. The urea cycle takes place primarily in the liver and, to a lesser extent, in the kidneys. 
Amino acid catabolism results in waste ammonia. All animals need a way to excrete this product. Most aquatic organisms, or ammonotelic organisms, excrete ammonia without converting it. Ammonia is toxic, but upon excretion from aquatic species, it is diluted by the water outside the organism. Organisms that cannot easily and safely remove nitrogen as ammonia convert it to a less toxic substance such as urea or uric acid. The urea cycle mainly occurs in the liver. The urea produced by the liver is then released into the bloodstream where it travels to the kidneys and is ultimately excreted in urine. In species including birds and most insects, the ammonia is converted into uric acid or its urate salt, which is excreted in solid form.
Source description: Wikipedia

Proteins on this pathway have targeted assays available via the CPTAC Assay Portal.

How the pathway is wired:
- [Alanine and aspartate metabolism] -> L-Aspartate (dashed line)
- L-Citrulline -> N-(L-Arginino)succinate (also taking part, side not shown in the drawing: L-Aspartate; catalysed by ASS (ASS1))
- N-(L-Arginino)succinate -> Fumarate + Arginine (catalysed by ASL)
- Fumarate -> [Citrate cycle (TCA cycle)] (dashed line)
- [Nitrogen metabolism] -> Carbamoyl (dashed line)
- Carbamoyl -> [Pyrimidine metabolism] (dashed line)
- Carbamoyl -> L-Ornithine + L-Citrulline (catalysed by OTC)
- L-Ornithine is linked to Urea (also taking part, side not shown in the drawing: Arginine; catalysed by (ARG1, ARG2))
- Urea is linked to Urea-1-carboxylate (catalysed by 6.3.4.6)
- Urea is linked to CO₂ (catalysed by 3.5.1.5)
- Urea-1-carboxylate is linked to CO₂ (catalysed by 3.5.1.54)
- N2-Acetyl-L-ornithine <-> L-Ornithine (catalysed by 2.3.1.35)
- N2-Acetyl-L-ornithine -> L-Ornithine
- N2-Acetyl-L-ornithine -> L-Ornithine (catalysed by ACY1)
- N2-Acetyl-L-ornithine <=> N-Acetyl-L-glutamate (catalysed by 2.6.1.69)
- N2-Acetyl-L-ornithine <-> N-Acetyl-L-glutamate (catalysed by 2.6.1.11)
- N-Acetyl-L-glutamate is linked to N-Acetyl-L-glutamate (catalysed by 1.2.1.38)
- N-Acetyl-L-glutamate is linked to N-Acetyl-glutamate (catalysed by 2.7.2.8)
- N-Acetyl-glutamate is linked to L-Glutamate (catalysed by NAGS)
- L-Glutamate -> NH₃ (catalysed by GLUD1)
- L-Glutamate is linked to L-glutamyl (catalysed by ALDH18A1)
- NH₃ -> Carbamoyl (catalysed by CPS1)
- L-glutamyl is linked to L-Glutamate 5-semialdehyde (catalysed by ALDH18A1)
- L-Glutamate 5-semialdehyde => L-Ornithine (catalysed by OAT; PMID 11465067)
- L-Glutamate 5-semialdehyde modifies (S)-1-Pyrroline-5-carboxylate
- (S)-1-Pyrroline-5-carboxylate modifies L-Glutamate 5-semialdehyde
- (S)-1-Pyrroline-5-carboxylate => L-Proline (catalysed by (PYCRL (PYCR3), PYCR1); PMID 11532180)
- L-Proline <-> [Proline metabolism] (dashed line)
- [Arginine metabolism] <-> Arginine
- [D-Arginine and D-Ornithine metabolism] <-> Arginine (dashed line)
- [D-Arginine and D-Ornithine metabolism] <-> L-Ornithine (dashed line)
- [D-Arginine and D-Ornithine metabolism] is linked to Putrescine (catalysed by ODC1)
- Putrescine is linked to Spermidine (catalysed by SRM)
- Spermidine is linked to Spermine (catalysed by SMS)
- [Amino acid metabolism] -> NH₃ (dashed line)
- [Purine metabolism] -> NH₃ (dashed line)
- [Glutamate metabolism] -> L-Glutamate (dashed line)
- Formaldehyde is linked to Sarcosine (catalysed by SARDH)
- Formaldehyde is linked to Formate (catalysed by 1.2.1.46)
- Sarcosine is linked to Creatine (also taking part, side not shown in the drawing: Urea; catalysed by 3.5.3.3)
- Sarcosine is linked to N-Carbamoylsarcosine (catalysed by 3.5.1.59)
- Creatine is linked to Guanidinoacetate (catalysed by GAMT)
- Creatine is linked to creatine-P (catalysed by (CKB, CKM))
- Creatine is linked to Creatinine (catalysed by 3.5.2.10)
- Guanidinoacetate is linked to Phosphoguanidinoacetate (catalysed by 2.7.3.1)
- Guanidinoacetate is linked to Arginine (catalysed by GATM)
- N-Carbamoylsarcosine is linked to N-Methylhydantoin (catalysed by 3.5.2.14)
- N-Methylhydantoin is linked to Creatinine (catalysed by 3.5.4.21)

Also drawn, without a connecting line: 3.5.1.16

Members (21): GAMT, SARDH, CKB, ODC1, CPS1, CKM, SRM, PYCR3, GLUD1, SMS, ARG1, ARG2, OAT, ALDH18A1, GATM, ASS1, PYCR1, ASL, NAGS, OTC, ACY1

Compounds: L-Glutamate, L-Glutamate 5-semialdehyde, Phosphoguanidinoacetate, L-Aspartate, NH₃, Urea, Putrescine, L-Ornithine, Urea-1-carboxylate, N-(L-Arginino)succinate, Creatine, L-Proline, L-glutamyl, L-Citrulline, Arginine, Guanidinoacetate, N2-Acetyl-L-ornithine, Formaldehyde, Sarcosine, Spermidine, N-Acetyl-L-glutamate, Spermine, Creatinine, Carbamoyl, N-Methylhydantoin, Formate, creatine-P, N-Acetyl-glutamate, N-Carbamoylsarcosine, CO₂, (S)-1-Pyrroline-5-carboxylate, Fumarate

Linked pathways: Amino acid metabolism; Arginine metabolism; Proline metabolism; Glutamate metabolism; D-Arginine and D-Ornithine metabolism; Alanine and aspartate metabolism; Citrate cycle (TCA cycle); Pyrimidine metabolism; Nitrogen metabolism; Purine metabolism
Notes on components:
- L-Glutamate 5-semialdehyde: tautomer of (S)-1-Pyrroline-5-carboxylate
- creatine-P: Phosphocreatine
- (S)-1-Pyrroline-5-carboxylate: Tautomer of L-glutamate 5-semialdehyde
References:
- Dahlman, Douglas L. et al. (1986) Possible mechanisms for adverse effects of L-canavanine on insects. ACS Publications. DOI 10.1021/bk-1986-0296.ch010
- Deuschle K et al. (2001) A nuclear gene encoding mitochondrial Delta-pyrroline-5-carboxylate dehydrogenase and its potential role in protection from proline toxicity. Plant J. PMID 11532180
- Seiler N (2000) Ornithine aminotransferase, a potential target for the treatment of hyperammonemias. Curr Drug Targets. PMID 11465067